(S)-3-Hydroxy-butanoyl-CoA = Crotonoyl-CoA + H2O ( Lysine degradation )
Source: INOH, through Pathway Commons. Organism: Homo sapiens.
Genes (3): ECHS1, EHHADH, HADHA
Small molecules (2): (S)-3-hydroxybutanoyl-CoA; Crotonoyl-CoA
The pairs below are inferred automatically from reactions and complexes. Any citations are for those, not for the pair itself. Where INOH names a whole class, such as kinases, every member is listed, tested or not.

Binary relations derived from the pathway's reactions:
- Each of Crotonoyl-CoA, (S)-3-hydroxybutanoyl-CoA is consumed under control of ECHS1, EHHADH, HADHA.
- Crotonoyl-CoA is used to produce (S)-3-hydroxybutanoyl-CoA.
- (S)-3-hydroxybutanoyl-CoA is used to produce Crotonoyl-CoA.
- ECHS1 controls production of Crotonoyl-CoA; (S)-3-hydroxybutanoyl-CoA [PMID 13295248].
- Each of EHHADH, HADHA controls production of (S)-3-hydroxybutanoyl-CoA, Crotonoyl-CoA.